Organism: Corynebacterium kroppenstedtii (strain DSM 44385 / JCM 11950 / CIP 105744 / CCUG 35717)

Sub-pathway: D-fructose 6-phosphate from N-acetylneuraminate
Step 5 of 5: Glucosamine-6-phosphate deaminase, gene nagB (ckrop_1869), UniProt C4LL80, EC 3.5.99.6
  alpha-D-glucosamine 6-phosphate + H2O = beta-D-fructose 6-phosphate + NH4(+) [RHEA:12172]
  Evidence for the pathway: by sequence model

Pathway: N-acetylneuraminate degradation (amino-sugar metabolism) in Corynebacterium kroppenstedtii (strain DSM 44385 / JCM 11950 / CIP 105744 / CCUG 35717).
